A compound

[Properties]
  Formula: C7H14O2
  Exact mass: 130.0994
  Mol weight: 130.18

[Reactions]
  this compound + H2O <=> 3-Methylbutanol + Acetate (R12516, EC 3.1.1.112)

The compound described above: Isoamyl acetate
KEGG compound C12296
Also called: 3-Methylbutyl acetate

[Cross-references]
  CAS: 123-92-2
  PubChem: 14440
  ChEBI: 31725
  KNApSAcK: C00035116
  J-GLOBAL: J2.012E
